Text mining of the figure suggests these Homo sapiens genes: NOTCH2, NOTCH4, NOTCH1, NOTCH3, WNT1, WNT5A, WNT6, WNT7A, WNT8A, WNT8B, WNT10B, WNT2B, WNT16, WNT2, WNT3, WNT7B, WNT11, WNT9A, WNT9B, WNT4, WNT10A, WNT5B, WNT3A, TGFB1, TGFB2, TGFB3, NFKB1, NFKB2, REL, RELA, RELB

Caption: The adaptive transition within GSCs classifications. Therapeutic sensitive GSCs like PN GSCs can transform into MES GSCs which show resistance to cancer treatment. PN GSCs mostly dependent on glycolysis, and MES GSCs switch its metabolism between glycolysis and OXPHOS. PN GSCs metabolize glucose while MES GSCs can switch between glucose and glutamine. The Notch and Wnt pathway are preferentially activated in PN GSCs; the activation of TGF-β pathway and NF-κB pathway are mostly observed in MES GSCs
Paper: The adaptive transition of glioblastoma stem cells and its implications on treatments. Zeyu Wang, et al. Signal Transduct Target Ther. 2021;6:124. PMC7985200, F3
Pathway figure: Adaptive transition within GSCs classifications
